MNXR200690: L-glutamine:4-aminobutanoate antiport

Reaction: 4-aminobutanoate (MNXM192) [side 1] + L-glutamine (MNXM37) [side 2] = 4-aminobutanoate (MNXM192) [side 2] + L-glutamine (MNXM37) [side 1]
Mass and charge balanced. Transport between compartments.
Compounds:
- 4-aminobutanoate (MNXM192; chebi:59888), C4H9NO2, charge 0, SMILES [NH3+]CCCC(=O)[O-]
- L-glutamine (MNXM37; chebi:58359), C5H10N2O3, charge 0, SMILES NC(=O)CC[C@H]([NH3+])C(=O)[O-]

The same reaction in each source database:
- MetaCyc TRANS-RXN-1549 (L-glutamine:4-aminobutanoate antiport): L-glutamine [outside] + 4-aminobutanoate [inside] => L-glutamine [inside] + 4-aminobutanoate [outside]
